an N(1)-methyl-2'-deoxyadenosine in double-stranded DNA + H2O = 1-methyladenine + a 2'-deoxyribose 5'-monophosphate in double-stranded DNA + H(+)
Rhea reaction RHEA:55612

Left side:
- an N(1)-methyl-2'-deoxyadenosine in double-stranded DNA: GENERIC:14236; reactive part N(1)-methyl-dAMP residue (CHEBI:139096)
- H2O [water]: CHEBI:15377; formula H2O, charge 0; SMILES O
Right side:
- 1-methyladenine: CHEBI:18083; formula C6H7N5, charge 0; SMILES Cn1cnc2ncnc-2c1N
- a 2'-deoxyribose 5'-monophosphate in double-stranded DNA: GENERIC:14231; reactive part a 2'-deoxyribose 5'-monophosphate residue (CHEBI:139095)
- H(+) [hydron]: CHEBI:15378; formula H, charge 1; SMILES [H+]
Reaction SMILES (left to right): *O[C@H]1C[C@H](N2C=NC3=C2N=C[N+](C)=C3N)O[C@@H]1COP(*)(=O)[O-].[H]O[H]>>CN1C=N/C2=N/C=N\C2=C1N.*O[C@H]1CC(O)O[C@@H]1COP(*)(=O)[O-].[H+]
Status: approved, chemically balanced.

Literature: PMID:17396151
